Reaction: Cerivastatin-M1 (MNXM744666) [side 1] = Cerivastatin-M1 (MNXM744666) [side 2]
Mass and charge balanced. Transport between compartments.

The same reaction in each source database:
- BiGG: Cerivastatin-M1 [extracellular] = Cerivastatin-M1 [cytosol]
- BiGG: Cerivastatin-M1 [model boundary] = Cerivastatin-M1 [extracellular]

Names: Exit of cerivastatin-M1 into hepatic vein; Exchange reaction for cerivastatin-M1 in hepatic vein

Source identifiers: BiGG CRVS1tev, BiGG EX_crvsm1_e
MetaNetX MNXR155366
